camk2n1a (ZFIN:ZDB-GENE-050522-319)
GO-CAM causal activity model. Organism: Danio rerio.

Annotated activities:
- camk2n2a acts causally upstream of or within negative regulation of protein kinase activity [PMID 20925123]
- camk2n2a acts causally upstream of or within negative regulation of protein phosphorylation [PMID 20925123]
- camk2n2a has protein kinase binding; input camk2a [PMID 20925123]
Other statements:
- camk2n2a has no recorded location [GO_REF:0000015]